A lipid-related gene of Macaca mulatta (LIPID MAPS Proteome Database).

Together, these records describe MBOAT4, membrane bound O-acyltransferase domain containing 4 (Macaca mulatta).